Regulon: CSR1 regulon
Organism: Candida albicans SC5314
Source: YEASTRACT+
Targets: 1883 genes: 6 with DNA binding evidence, 1883 with expression evidence, 6 with both
Sign: positive means that the factor raises the gene's expression
Systematic name: C4_04850C_A
Product: Csr1p

Chip-on-chip (direct evidence; PMID 19529758). Strain SC5314. Condition: Spider medium. Genes positively regulated (6):
BFA1, C1_00270W_A, ZRT3, POL93, ZRT101, ZRT2

Northern blot - wt vs TF mutant (indirect evidence; PMID 18309267). Strain SC5314. Condition: YPD + 10% serum at 37oC. Genes positively regulated (1):
HWP1

Microarray analysis - wt vs TF mutant (indirect evidence; PMID 19529758). Strain SC5314. Condition: Spider medium. Genes positively regulated (7):
C1_05890W_A, PRP11, ENA21, FMP45, RBT1, RPS26A, SOD5

Microarray analysis - wt vs TF mutant (indirect evidence; PMID 19529758). Strain SC5314. Condition: Spider medium. Genes negatively regulated (5):
C1_11850W_A, C1_13190W_A, ERO1, FTH1, SUL2

Microarray analysis - WT vs TF Deletion (indirect evidence; PMID 22359502). Strain DAY185. Condition: Grown from overnight YPD cultures and inoculated into 50 ml Spider medium at OD 0.2 for 8 hours at 37°C with 220-rpm agitation. Transcription factor gene deletion. Genes negatively regulated (19):
AGP2, C3_00170C_A, C4_01710C_A, C4_03130W_A, C4_07150W_A, C5_05210W_A, CHT2, CNB1, DAK2, ENA2, ERG11, FBP1, HTA2, KGD1, NRG1, PES1, PGA38, PGA45, TYE7

RT-PCR - wt vs TF mutant (indirect evidence; PMID 22359502). Strain SC5314. Condition: Control. Genes positively regulated (2):
PGA39, QDR1

NanoString wt vs TF mutant (indirect evidence; PMID 25693184). Strain SC5314. Condition: Spider medium. Genes positively regulated (14):
ALS2, ZRT3, C3_01540W_A, C4_04250W_A, CDR2, CSR1, DFG5, FKH2, IFD6, PGA25, PRA1, SOD6, ZRT101, ZRT2

Microarray analysis - WT vs TF Deletion (indirect evidence; PMID 19529758). Strain CJN1193. Condition: Biofilms were grown in six-well plates with 4 ml of Spider medium for 48 h at 37°C with 200-rpm agitation in the Elmi shaker after cell adherence. Transcription factor gene deletion. Genes positively regulated (828):
AAH1, ABC1, ABG1, ABP140, ACC1, ADE6, VIP1, AGC1, AHR1, ALG11, ALG5, ALP1, ALS1, ALS3, ALS5, AMO1, AMS1, ANT1, AOX2, APT1, ARH2, ARO7, ARX1, ASG1, ASH2,
ATP14, ATP5, AXL2, BFA1, BMT3, BMT4, BMT6, BNI4, BRG1, BUB2, BUD31, BUD5, C1_00100C_A, C1_00160C_A, C1_00270W_A, C1_00630W_A, C1_01010W_A, HOT1, C1_01530C_A, C1_01910W_A, C1_02330C_A, C1_02390W_A, C1_02490C_A, C1_03370W_A, C1_03630W_A,
C1_03790C_A, IFD1, C1_04030W_A, C1_04040C_A, C1_04150C_A, C1_04160C_A, BST1, C1_04350C_A, C1_04970W_A, C1_05010C_A, C1_05220C_A, C1_05670W_A, C1_05720W_A, C1_05920W_A, SKY1, C1_06360W_A, C1_06700W_A, C1_06970C_A, C1_07010W_A, C1_07220W_A, C1_07510W_A, C1_07660W_A, C1_07810C_A, C1_08900W_A, C1_09040C_A,
C1_09210C_A, C1_09220W_A, C1_09320C_A, C1_09430W_A, C1_09500W_A, C1_09620C_A, C1_09910C_A, C1_10200C_A, C1_10410W_A, C1_10570C_A, C1_10620W_A, TCB1, C1_11050W_A, C1_11280W_A, C1_11430W_A, C1_11770C_A, C1_12370W_A, C1_12760W_A, C1_12860C_A, C1_13130C_A, C1_13380W_A, C1_13770C_A, C1_13810W_A, C1_13820C_A, ZMS1,
C1_14520W_A, C2_00110W_A, HMA1, C2_00650W_A, C2_00770W_A, C2_00840W_A, C2_00860C_A, C2_00870W_A, C2_00900W_A, C2_00940W_A, C2_01250W_A, NRI1, C2_01680C_A, C2_01960C_A, C2_02050C_A, C2_02090W_A, C2_02140C_A, C2_02170W_A, ZRT3, ZRC1, C2_02220C_A, C2_02490C_A, C2_02540W_A, C2_02580W_A, C2_02630W_A,
C2_03020C_A, C2_03110W_A, C2_03130W_A, RIM111, C2_04410W_A, C2_04440W_A, C2_04500W_A, C2_04520C_A, C2_05020W_A, C2_05050C_A, C2_05080C_A, C2_05160C_A, C2_05270W_A, C2_05480C_A, C2_05580W_A, C2_05710C_A, C2_05910W_A, C2_06080C_A, C2_06120C_A, C2_06260W_A, C2_06320W_A, C2_06520C_A, C2_06530W_A, C2_06800C_A, C2_06920C_A,
C2_06950C_A, C2_07110C_A, C2_07410W_A, C2_07420W_A, C2_07430C_A, C2_07440C_A, C2_07640W_A, C2_07760W_A, C2_08100W_A, C2_08170W_A, C2_08420W_A, C2_08450W_A, C2_08660C_A, C2_08850C_A, C2_09050C_A, C2_09100C_A, C2_09340W_A, C2_09420W_A, PPR7, MIG2, C2_10790C_A, C2_10820C_A, C3_00190W_A, C3_00300W_A, C3_00390W_A,
C3_00640W_A, C3_00790W_A, C3_00950C_A, C3_00990C_A, C3_01020W_A, C3_01140W_A, C3_01150C_A, C3_01660W_A, C3_01670W_A, C3_02020W_A, C3_02080W_A, C3_02090C_A, C3_02330C_A, C3_02630C_A, C3_03070W_A, C3_03200C_A, C3_03210W_A, DNF1, C3_03330C_A, C3_03370C_A, C3_03410C_A, C3_03680W_A, C3_03860W_A, C3_04040W_A, QCR6,
C3_04120C_A, C3_04230W_A, C3_04410C_A, C3_04440C_A, C3_05140C_A, C3_05160C_A, C3_05250C_A, C3_05320W_A, RTK1, C3_05900W_A, C3_06040W_A, C3_06370C_A, C3_06420C_A, C3_06760W_A, C3_06830C_A, C3_06920W_A, C3_07420W_A, EVP1, C3_07670W_A, C3_07910W_A, C3_07920W_A, C4_00100C_A, C4_00460C_A, C4_00730C_A, YPP1,
C4_00880W_A, C4_00910C_A, C4_00920C_A, C4_01020C_A, C4_01130C_A, C4_01230C_A, C4_01340W_A, C4_02930W_A, DNF3, C4_03370C_A, C4_03460C_A, C4_03680C_A, C4_03690C_A, C4_04090C_A, C4_04240C_A, C4_04670C_A, C4_04920W_A, C4_04930C_A, C4_05010W_A, C4_05390W_A, C4_05400C_A, C4_05650W_A, C4_05740C_A, C4_05790W_A, C4_05800C_A,
C4_05980C_A, C4_06210C_A, C4_06940C_A, C4_06950W_A, C4_06960W_A, MNN46, C4_07000W_A, BRR2, C4_07150W_A, C4_07260W_A, C5_00060C_A, C5_00080C_A, C5_00160W_A, C5_00260W_A, DNF2, C5_00600C_A, C5_00790C_A, SET5, C5_01230C_A, C5_01470C_A, C5_01540W_A, C5_01560C_A, C5_01610W_A, RIB2, C5_01980C_A,
C5_02400W_A, C5_02480W_A, C5_02510C_A, C5_02520W_A, C5_02780W_A, C5_03000C_A, C5_03170C_A, C5_03370C_A, C5_03430W_A, C5_03780C_A, C5_03870C_A, C5_03910C_A, C5_04470C_A, C5_04980W_A, C5_05000C_A, C5_05240C_A, C6_00080C_A, C6_00090W_A, OCT1, C6_00710W_A, C6_00980C_A, C6_01340C_A, C6_01360W_A, C6_01400W_A, C6_01420C_A,
C6_01470W_A, C6_01550C_A, C6_01870C_A, C6_01880W_A, C6_02290C_A, C6_02420W_A, C6_02430W_A, C6_02490C_A, C6_02690C_A, C6_03260W_A, C6_03310W_A, C6_03440W_A, C6_03530C_A, C6_03540W_A, C6_03550C_A, C6_03880W_A, C6_04060W_A, C6_04140C_A, C6_04190C_A, C6_04290W_A, C6_04300W_A, C6_04530C_A, C7_00010C_A, C7_00040C_A, C7_00150W_A,
C7_00190W_A, C7_00240W_A, C7_00580C_A, C7_00590W_A, C7_00630C_A, C7_00680W_A, KEX1, C7_01000C_A, C7_01030C_A, C7_01060W_A, C7_01100C_A, SPC72, C7_01680C_A, C7_01940C_A, C7_01990C_A, C7_02080W_A, C7_02090C_A, C7_02430C_A, C7_02610C_A, EPT1, C7_02930C_A, C7_03200C_A, C7_03210W_A, C7_03230C_A, C7_03350C_A,
C7_03480W_A, C7_03590C_A, C7_03660C_A, C7_04060W_A, C7_04090C_A, C7_04140C_A, C7_04150W_A, CAM1, CAM1-1, CAN1, CAN2, CCH1, CDC10, CDC28, CDC34, CDC4, CDC46, CDC54, CDC6, CDC60, CDR1, CDR11, CDR2, CFL2, CHL4,
CHO2, CHT1, CLA4, CLG1, CRK1, CRN1, CRZ1, CR_00060C_A, VHR1, CR_00650W_A, CR_00660W_A, CR_00720W_A, CR_01100C_A, CR_01380W_A, CR_01410C_A, CR_01550C_A, PRP24, CR_01950W_A, CR_02100C_A, CR_02430C_A, NUE1, CR_02880W_A, CR_03520C_A, CR_03710C_A, CR_04230W_A,
CR_04240C_A, INO80, CR_04750W_A, CR_04820W_A, CR_04830C_A, CR_04880W_A, CR_04940W_A, CR_05550C_A, CR_05840W_A, CR_05860W_A, CR_06060W_A, CR_06140W_A, CR_06500C_A, CR_06510W_A, CR_06680C_A, CR_07460C_A, FUN30, CR_08480C_A, CR_08640C_A, CR_08720W_A, CR_08880C_A, CR_08930C_A, CR_09100C_A, CR_09240C_A, CR_09390C_A,
CR_09410W_A, CR_09530C_A, CR_09560C_A, CR_09640C_A, CR_09800C_A, CR_10170C_A, CR_10180W_A, CR_10260W_A, CR_10390W_A, CR_10440W_A, VPS3, CR_10630W_A, CR_10750C_A, CSA2, CSE4, CSH1, CSP37, CSR1, CTA26, CTA4, CTA8, CTN1, CUP2, CWH41, CYC3,
CZF1, DAL1, DAL81, DAO2, DAP2, DBP3, DCK1, DCW1, DED1, DED81, DNA2, DOT4, DOT5, DPP3, DRS1, DUN1, DYN1, EAF3, ECE1, EFB1, EFG1, EGD1, EHT1, ELC1, ELF1,
EMP70, ERB1, ERF1, EXO1, FAA2, FAA2-3, FAA21, FAD2, FAL1, FAT1, FCA1, FCY21, FDH1, FET34, FGR22, FGR29, FLC1, FLO8, FOL1, FRS1, FRS2, FTR2, FUM11, FUS1, GAD1,
GAL102, GAL7, GAP1, GAP6, GAR1, GCN20, GCR3, GDA1, GDB1, GIN4, GIR2, GLX3, GLY1, GNP1, GPD1, GPD2, GRP1, GRS1, GTT1, GUK1, HAC1, HAS1, HCM1, HFL2, HGT1,
HGT14, HIS1, HIS3, HMT1, HNT2, HOF1, HOG1, HPA2, HPC2, HSL1, HSP30, HST2, HTA3, HWP1, HYR1, ICL1, IDH1, IFD6, IFG3, IFH1, IHD1, IHD2, IMH3, IML1, INT1,
IRA2, JIP5, KAR4, KIP4, KRE5, KRE6, KRE9, KRS1, KTI11, LAP3, LAT1, LEA1, LIP3, LMO1, LRG1, LTP1, LYS143, LYS21, MAC1, MAK16, MAK21, MAK5, MAS2, MCD4, MCM2,
MCM3, MCM6, MCT1, MDL2, MGM101, MLC1, MLT1, MNN12, MNN21, MNN24, MNN4, MNT2, MNT4, MP65, MPH1, MPS1, MRF1, MRP2, MRP8, MRR2, MRS2, MRT4, MSB1, MSF1, MSI3,
MSO1, MYO1, NAT5, NBP2, NDE1, NDH51, NHP2, NIK1, NIP1, NIT2, NMA111, NMD5, NOG1, NOP10, NOP13, NOP14, NOP5, NRG2, NSA1, NUO1, NUP188, OCH1, OFI1, OGG1, OSH3,
PDB1, PDR16, PDR17, PEP1, PES1, PEX1, PEX14, PGA1, PGA17, PGA23, PGA34, PGA46, PGA52, PGA57, PHHB, PHO114, PHO81, PKH2, PLC2, PMR1, PNG2, POL1, POL5, POL93, POX1,
PPR1, PPT2, PRA1, PRC3, PRE1, PRR2, PRT1, PRY1, PST2, PTP3, PTR22, PUS7, PWP1, PWP2, RAP1, RAS1, RAT1, RBT4, RCL1, REV3, RFG1, RGS2, RIB3, RIM8, RIM9,
RIO2, RLI1, RLP24, RNR1, RNR3, ROM2, RPA135, RPA190, RPC11, RPC19, RPL11, RPL12, RPL13, RPL14, RPL16A, RPL17B, RPL18, RPL20B, RPL21A, RPL24A, RPL25, RPL29, RPL30, RPL35, RPL37B,
RPL38, RPL42, RPL43A, RPL5, RPL6, RPL82, RPL9B, RPO26, RPO41, RPP1A, RPP1B, RPP2A, RPP2B, RPS10, RPS12, RPS13, RPS16A, RPS17B, RPS18, RPS20, RPS21, RPS21B, RPS22A, RPS23A, RPS25B,
RPS28B, RPS3, RPS30, RPS42, RPS4A, RPS5, RPS6A, RPS7A, RPS9B, RRN3, RRP15, RRS1, RTA3, SAP4, SAP5, SAP6, SAP7, SCH9, SCW4, SDH1, SEC27, SEF1, SFL1, SFL2, SIK1,
SIR2, SLN1, SMC3, SMC4, SMC5, SMC6, SMF12, SNF2, SNG4, SNQ2, SNT1, SOD3, SOK1, SOL3, SPA2, SPC98, SPE3, SPT3, SRD1, SSK1, SSO2, SSU72, SSZ1, STE23, STR2,
SUI1, SWD2, SWI6, TAF14, TBP1, TCC1, TEN1, TES15, THG1, TIF3, TIM17, TLO10, TLO7, TMA19, TOK1, TOM20, TOM22, TOM40, TOP2, TPK1, TPO4, TPO5, TRY6, TSR2, UBR1,
UEC1, UGA11, URA6, URA7, UTP20, UTP21, UTP22, VAS1, WAR1, WRS1, XKS1, YNK1, YOR1, YOX1, YST1, YTM1, YVC1, ZCF1, ZCF27, ZCF29, ZCF3, ZCF35, ZCF4, ZDS1, ZPR1,
ZRT101, ZRT2, C2_02560W_A

Microarray analysis - WT vs TF Deletion (indirect evidence; PMID 19529758). Strain CJN1193. Condition: Biofilms were grown in six-well plates with 4 ml of Spider medium for 48 h at 37°C with 200-rpm agitation in the Elmi shaker after cell adherence. Transcription factor gene deletion. Genes negatively regulated (943):
AAT1, ACT1, ADE13, ADE17, ADH5, ADK1, ADR1, AGT1, AGE1, AGE2, AGE3, AGP3, AHP2, AKR1, ALI1, ALK8, ALS7, AMO2, APG7, APL2, APL4, APN1, ARC15, ARG4, ARO80,
ARO9, ARP3, ASR1, ASR3, ATG9, ATO10, AUT7, AYR2, BCR1, BIO2, BIO32, BLM3, BPH1, BRO1, BTS1, BUD20, C1_00190C_A, C1_00320W_A, C1_00660C_A, C1_00760W_A, GEM1, TRI1, C1_00970W_A, C1_01040W_A, C1_01210W_A,
C1_01220C_A, C1_01250W_A, C1_01300W_A, C1_01340C_A, C1_01360C_A, C1_01490W_A, C1_01610C_A, C1_01620C_A, C1_01630W_A, C1_01930W_A, C1_01950C_A, C1_02100W_A, C1_02160W_A, C1_02320C_A, C1_02510W_A, C1_02730W_A, C1_02890C_A, C1_03140W_A, C1_03150C_A, C1_03180W_A, C1_03270W_A, C1_03510C_A, C1_03540C_A, C1_03750W_A, C1_03830C_A,
C1_03870C_A, NUE2, C1_04960C_A, C1_05370C_A, C1_05420W_A, C1_05450W_A, C1_05480C_A, C1_05970W_A, C1_05980W_A, C1_06120C_A, C1_06270W_A, C1_06390W_A, C1_06400C_A, C1_06470W_A, C1_06500W_A, C1_06620C_A, C1_06750W_A, C1_07280C_A, C1_07340W_A, C1_07390W_A, C1_07470C_A, C1_07640C_A, C1_08340C_A, YPK1, C1_08730W_A,
C1_08770W_A, C1_08800W_A, C1_08830C_A, C1_09350W_A, C1_09440W_A, C1_09650W_A, C1_09940W_A, C1_09980C_A, HNV1, C1_10110W_A, C1_10240C_A, C1_10280C_A, GPC1, C1_10510W_A, C1_10520W_A, C1_10560C_A, C1_10630C_A, C1_10810W_A, C1_10820C_A, C1_10840C_A, C1_10910C_A, C1_11010C_A, C1_11090C_A, C1_11120C_A, C1_11150W_A,
C1_11530C_A, C1_11670W_A, C1_11720W_A, C1_11730W_A, C1_11760C_A, C1_11920W_A, C1_12040W_A, C1_12090C_A, C1_12140W_A, C1_12170C_A, C1_12250C_A, C1_12430W_A, C1_12470W_A, C1_12480W_A, C1_12800W_A, C1_12840W_A, C1_12920C_A, C1_12930C_A, C1_13010W_A, C1_13290W_A, C1_13790C_A, ATG12, APL1, C1_14320C_A, RPN11,
C2_00180C_A, C2_00190C_A, C2_00420W_A, C2_00510W_A, C2_00590W_A, C2_00620C_A, C2_00700W_A, C2_00730C_A, C2_00750W_A, C2_01140C_A, RPN9, C2_01460C_A, C2_01650W_A, C2_01720C_A, C2_01730W_A, C2_01750C_A, C2_02020W_A, C2_02150C_A, C2_02530W_A, C2_03260W_A, C2_03290W_A, C2_03360W_A, C2_03460C_A, C2_03530W_A, MNN42,
C2_04300C_A, CIS303, C2_04480W_A, C2_04620W_A, C2_04730W_A, C2_04740C_A, SNP1, ECS2, C2_05820W_A, C2_05860C_A, C2_05960C_A, C2_06270W_A, C2_06350C_A, C2_06490W_A, CIS302, C2_06710W_A, C2_06750C_A, C2_06770W_A, C2_06890C_A, C2_07020C_A, ZTA1, C2_07200W_A, C2_07220W_A, C2_07630C_A, C2_08200W_A,
C2_08260W_A, C2_08390W_A, C2_08540C_A, C2_08580W_A, C2_08620W_A, C2_08830W_A, C2_09040W_A, C2_09070C_A, C2_09650W_A, C2_09780C_A, COE1, C2_09850C_A, C2_09930W_A, C2_10060C_A, C2_10070W_A, C2_10130W_A, C2_10170C_A, C2_10300C_A, C2_10330C_A, C2_10670W_A, C3_00210C_A, C3_00440W_A, C3_00500C_A, C3_00630W_A, C3_00680C_A,
C3_00730W_A, C3_01050C_A, C3_01180C_A, C3_01210C_A, C3_01420C_A, C3_01540W_A, C3_01720C_A, C3_01900C_A, C3_02120W_A, C3_02140C_A, C3_02210C_A, C3_02360C_A, C3_02390W_A, PET111, YSY6, C3_02660W_A, C3_03080W_A, C3_03150W_A, C3_03430C_A, C3_03460C_A, C3_03510C_A, C3_03560W_A, C3_03570C_A, C3_03690W_A, C3_03830W_A,
C3_04210W_A, C3_04450C_A, C3_04650W_A, C3_04730C_A, C3_04750W_A, C3_04790W_A, C3_04800C_A, C3_04920C_A, C3_04970C_A, C3_05020W_A, C3_05060W_A, C3_05080W_A, C3_05090C_A, C3_05360C_A, C3_05400C_A, C3_05430W_A, C3_05510W_A, C3_05640W_A, C3_05660C_A, C3_05760W_A, C3_05790C_A, C3_05840W_A, C3_06550C_A, C3_06640W_A, C3_06660C_A,
C3_06690C_A, C3_06860C_A, C3_06990W_A, C3_07050W_A, C3_07070C_A, C3_07100C_A, C3_07170C_A, C3_07330W_A, C3_07380W_A, C3_07450C_A, PRP19, C3_07690C_A, C3_07820W_A, C4_00080C_A, C4_00320C_A, C4_00410W_A, C4_00610W_A, C4_01090C_A, C4_01120C_A, C4_01300W_A, C4_01460C_A, C4_01650C_A, TAP42, ATG11, C4_01820C_A,
C4_01860C_A, C4_01950W_A, C4_01970W_A, C4_02150C_A, C4_02190C_A, C4_02200C_A, C4_02210W_A, C4_02330C_A, C4_02450W_A, PRE7, C4_02620C_A, C4_02660W_A, C4_02670W_A, C4_02740W_A, MGM1, C4_03130W_A, C4_03160C_A, C4_03320W_A, C4_03500C_A, C4_03740W_A, C4_03810W_A, C4_03860C_A, C4_04020C_A, C4_04040W_A, C4_04190C_A,
C4_04300C_A, C4_04360W_A, C4_04870C_A, C4_05220C_A, C4_05310W_A, C4_05340W_A, C4_05350W_A, SEG1, C4_05730W_A, C4_05860W_A, C4_05870C_A, C4_05890W_A, REV1, C4_06160W_A, C4_06240W_A, C4_06280C_A, C4_06290W_A, C4_06620C_A, C4_06640C_A, C4_06650W_A, C4_06670W_A, C4_06810C_A, SEM1, C5_00390C_A, C5_00550C_A,
UBC13, C5_00610C_A, C5_00850C_A, C5_00920W_A, C5_01110W_A, C5_01300C_A, C5_01730W_A, C5_01890W_A, C5_01960C_A, C5_02200W_A, C5_02210W_A, PRE4, OPY1, SRG1, C5_02450W_A, C5_02560C_A, C5_02690W_A, C5_02810W_A, C5_02820C_A, C5_02830W_A, C5_02980C_A, C5_03040W_A, C5_03290C_A, C5_03300C_A, LSM7,
C5_03880C_A, C5_03930C_A, C5_03940C_A, C5_04030W_A, C5_04050W_A, C5_04140W_A, C5_04170W_A, C5_04180W_A, C5_04320C_A, C5_04420W_A, C5_04550W_A, C5_04640C_A, C5_04790C_A, C5_04870W_A, C5_05060C_A, C5_05130C_A, C5_05200C_A, C6_00210W_A, C6_00250W_A, C6_00630W_A, C6_00640C_A, C6_00660C_A, C6_00770C_A, C6_00800C_A, GPX31,
C6_00890W_A, C6_00900C_A, C6_01450C_A, C6_01490C_A, C6_01520W_A, C6_01620W_A, C6_01920C_A, C6_02030C_A, CMI1, C6_02110W_A, C6_02330W_A, C6_02450W_A, C6_02530C_A, C6_02560W_A, C6_02740W_A, C6_02810C_A, C6_02930W_A, C6_02950C_A, C6_02970C_A, C6_03000C_A, C6_03050C_A, C6_03070C_A, C6_03370W_A, C6_03520C_A, C6_03620C_A,
C6_03780C_A, C6_04230W_A, C6_04410C_A, C6_04470C_A, C7_00420C_A, C7_00430W_A, C7_00600C_A, C7_00790W_A, C7_00880C_A, C7_00920C_A, C7_01230C_A, C7_01320W_A, C7_01480W_A, C7_01610W_A, C7_01650W_A, C7_01720W_A, C7_02010C_A, C7_02280W_A, C7_02550C_A, C7_02600C_A, C7_02850W_A, C7_03150W_A, C7_03280C_A, C7_03310W_A, C7_03410C_A,
C7_03550C_A, C7_03560W_A, C7_03990C_A, C7_04000W_A, ENV7, CAK1, CAR2, CCP1, CCT2, CDC23, CDC39, CDC53, CDC55, CDH1, CDL1, CFL4, CHS2, CHS5, CHS6, CHS8, CHT4, CIP1, CKS1, CLB4, CMK1,
COI1, COQ4, COQ6, COX17, COX19, COX4, COX6, CPA1, CPR3, CRH11, CRP1, CR_00130C_A, CR_00270C_A, CR_00290W_A, CR_00530W_A, CR_00600C_A, CR_00830W_A, CR_00870C_A, CAB3, CR_00990W_A, TAF10, CR_01130W_A, CR_01250C_A, CR_01320C_A, CR_01340W_A,
CR_01630C_A, CR_01810C_A, CR_02060W_A, FRK1, CR_02260C_A, CR_02380C_A, CR_02610C_A, CR_02630C_A, CR_02690W_A, CR_03000C_A, CR_03120W_A, CR_03180W_A, CR_03480W_A, CR_03560W_A, CR_03600C_A, CR_03690W_A, CR_03780C_A, CR_03870W_A, CR_04120C_A, RON1, CR_04350C_A, CR_04460C_A, CR_04490C_A, CR_04500C_A, CR_04650W_A,
CR_04770C_A, CR_04850C_A, CR_04870C_A, CIS304, CR_05580C_A, CR_05710C_A, CR_06030C_A, CR_06090W_A, CR_06290C_A, CR_06310W_A, HRD1, CR_06530W_A, YBH3, CR_06620W_A, CR_06770C_A, CR_06780W_A, CR_06820W_A, CR_06920W_A, ORC5, CR_07020W_A, CR_07140C_A, CR_07190W_A, CR_07250C_A, CR_07350W_A, CR_07480W_A,
SMB1, CR_07670W_A, CR_07820W_A, CR_07850W_A, CR_08200C_A, CR_08310C_A, CR_08430W_A, UBC9, CR_08580C_A, CR_08920W_A, SLP3, CR_09040W_A, CR_09230C_A, CR_09330C_A, CR_09350C_A, STU2, CR_09580C_A, CR_10130W_A, CR_10230W_A, CR_10510W_A, CTA3, CTF1, CTM1, CTN3, CUE5,
CUP9, CWH8, CYB2, CYS4, CYT2, DAK2, DAL4, DAP1, DCC1, DDI1, DFI1, DIT2, DJP1, DOA1, DQD1, DSL1, DUR1,2, EBP7, ECM29, ECM4, EDC3, EHD3, ERG1, ERG10, ERG13,
ERG24, ERG25, ERG251, ERG27, ERG3, ERG4, ERG5, ERG6, ERG7, ERG8, ERG9, ERV1, EXG2, EXO70, EXO84, FAA2-1, FBP1, FCY24, FDH3, FET31, FGR17, FGR27, FGR38, FGR39, FGR41,
FGR42, FGR50, FGR6-10, FKH2, FLC2, FMP27, FOX3, FRE10, FRP3, GAC2, GAL4, GAT1, GCA1, GCA2, GCN5, GCY1, GDH3, GDI1, GFA1, GIS2, GIT4, GLK1, GLK4, GLN3, GLO1,
GLT1, GPM1, GSL2, GST1, GST2, GST3, GTT11, GYP1, GYP7, HAP3, HAP42, HEM13, HEM14, HEM15, HGT12, HGT13, HGT16, HGT17, HGT2, HGT6, HLJ1, HMG1, HMX1, HNT1, HOL4,
HSE1, HSM3, HSP60, HTA1, HXK1, HXK2, HXT5, IAH1, IDP1, IDP2, IFD3, IFF6, IFK2, ILV1, ILV2, ILV3, ILV5, IME2, IPL1, IPP1, ISU1, JEN1, JEN2, KRE1, KSR1,
LAP4, LCB4, LDG3, LEU2, LEU4, LEU42, LIP1, LYS2, LYS22, LYS5, MAL2, MCA1, MSC7, MDH1-1, MED10, MED16, MED19, MEP2, MET3, MET4, MET6, MET8, MIM1, MIS11, MIT1,
MKC1, MLH3, MNN22, MNN23, MNT1, MOB1, MOH1, MRE11, MRV2, MRV8, MSK1, MSM1, MUM2, MVB12, MXR1, NAG6, NCE4, NCP1, NGT1, NIP100, NOT4, NPT1, NRG1, NSP1, NUF2,
NUP82, NUP84, OCA6, OPT3, ORC3, ORM1, OSM1, OSM2, OXR1, OYE32, PCL5, PEP7, PET100, PEX2, PEX3, PEX5, PEX7, PFK26, PGA10, PGA22, PGA31, PGM2, PHB2, PIKA, PIM1,
PIR1, PMT2, PNC1, POB3, POS5, POT1, POX18, PPH3, PR26, PRB1, PRE10, PRE2, PRE3, PRE6, PRE9, PRN4, PRO1, PRO2, PRO3, PRP13, PRP39, PRP5, PRX1, PSA2, PSP1,
PTC1, PTC8, PTH2, PUP2, PXA2, PXP2, QDR1, RAD10, RAD16, RAD3, RAD32, RAD50, RAX2, RBP1, RBR1, RFC3, RGD3, RHD1, RHD3, RHO2, RIB1, RIM13, RME1, RNR22, RNY11,
RPN1, RPN10, RPN2, RPN3, RPN5, RPN6, RPN7, RPN8, RPS27, RPT4, RPT5, RPT6, RRD1, RSN1, RTF1, RTT101, SAM35, SCL1, SCT2, SDS22, SEC1, SEC12, SEC20, SEC23, SEC24,
SEC34, SEC5, SEC61, SEC72, SET6, SFP1, SGA1, SHM2, SHP1, SKI3, SKN2, SKN7, SKO1, SLA2, SLD1, SMD2, SNF1, SNG3, SNP3, SNZ1, SOD2, SOG2, SOU1, SOU2, SPO11,
SPS20, SPT10, SRB8, SRP101, SSD1, STE18, STP1, SUT1, SUV3, TAL1, TEP1, TES1, TFS1, TIM12, TIP20, TKL1, TNA1, TOM70, TPI1, TPK2, TPS1, TRP99, TRY4, TRY5, TSC11,
TTR1, UBA1, UBC15, UBC4, UBC8, UBP6, UCF1, UGA1, UGA2, UGA6, UGP1, ULP1, ULP2, UPC2, UTP15, VID27, VMA8, VPS13, VPS16, VPS17, VPS35, VPS4, VTI1, WH11, WHI3,
WOR1, WOR2, WSC4, XOG1, YCP4, YFH1, YHB4, YKE2, YWP1, ZCF14, ZCF17, ZCF21, ZCF24, ZNC1, ZSF1, ZWF1, CR_01860W_A, CR_05040W_A

Microarray analysis - WT vs TF Deletion (indirect evidence; PMID 22359502). Strain DAY185. Condition: Grown from overnight YPD cultures and inoculated into 50 ml Spider medium at OD 0.2 for 8 hours at 37°C with 220-rpm agitation. Transcription factor gene deletion. Genes positively regulated (97):
ACE2, ALS1, AOX1, AOX2, BCR1, C1_11270W_A, C2_00750W_A, ZRT3, C2_07630C_A, C3_06860C_A, C4_01340W_A, C4_04250W_A, C6_02200C_A, C6_04100W_A, C7_04320W_A, CAP1, CHT1, CPH1, CRH12, CRZ1, CRZ2, CR_08260C_A, CR_10310W_A, CSA2, CSH1,
CSR1, EAP1, ECM33, FDH1, FGR23, FGR6-4, GAL1, GCA2, GCN4, GLK1, GPI19, HGT12, HSP104, HSP70, HSP90, HWP2, HYR3, IFD6, IFE2, IFF3, IFF4, IFF5, IFF8, IRE1, KRE1,
PBR1, PGA10, PGA11, PGA12, PGA13, PGA15, PGA16, PGA18, PGA22, PGA25, PGA28, PGA30, PGA31, PGA37, PGA39, PGA42, PGA46, PGA48, PGA49, PGA5, PGA50, PGA57, PGA60, PGA62, PLB5,
PRA1, QDR1, RBR1, RCT1, RFG1, RHD3, RME1, SAP1, SAP2, SAP3, SAP8, SKO1, SOD6, SPR1, SSK1, TPK2, UEC1, XYL2, ZCF28, ZCF8, ZRT101, ZRT2

NanoString wt vs TF mutant (indirect evidence; PMID 25693184). Strain SC5314. Condition: Spider medium. Genes negatively regulated (50):
ACE2, ALS1, ALS6, AOX2, ARG1, ARG81, C4_00680W_A, C5_03510C_A, C6_02480W_A, CAP1, CAT1, CDC10, CHT2, CHT3, ENA2, FAV2, FBP1, GAP2, GCA2, GPD2, HEM1, HTA1, HTA2, HYR1, PGA53,
PHR2, RBR1, RBR2, RBT1, RNR22, RTA3, SAP4, SAP6, SCW11, SCW4, SGA1, SIN3, SIT1, SMC2, SOD4, TEC1, TPK1, TRR1, TRX1, TTR1, TYE7, UGP1, UME6, YHB1, YWP1
